Reaction: 6,7-dihydro-5-oxo-leukotriene B4 (MNXM1107222) + H(+) (MNXM1) + NADPH (MNXM738702) = 6,7-dihydro-leukotriene B4 (MNXM164366) + NADP(+) (MNXM5)
Mass and charge balanced.
Compounds:
- 6,7-dihydro-5-oxo-leukotriene B4 (MNXM1107222; biggM:CE5179), C20H31O4, charge -1, SMILES CCCCCC=CC[C@@H](O)C=CC=CCCC(=O)CCCC(=O)[O-]
- H(+) (MNXM1; mnx:PROTON), H, charge 1, SMILES [H+]
- NADPH (MNXM738702; chebi:57783), C21H26N7O17P3, charge -4, SMILES NC(=O)C1=CN([C@@H]2O[C@H](COP(=O)([O-])OP(=O)([O-])OC[C@H]3O[C@@H](N4C=NC5=C4N=CN=C5N)[C@H](OP(=O)([O-])[O-])[C@@H]3O)[C@@H](O)[C@H]2O)C=CC1
- 6,7-dihydro-leukotriene B4 (MNXM164366; biggM:CE5352), C20H33O4, charge -1, SMILES CCCCCC=CC[C@@H](O)C=CC=CCC[C@H](O)CCCC(=O)[O-]
- NADP(+) (MNXM5; chebi:58349), C21H25N7O17P3, charge -3, SMILES NC(=O)C1=CC=C[N+]([C@@H]2O[C@H](COP(=O)([O-])OP(=O)([O-])OC[C@H]3O[C@@H](N4C=NC5=C4N=CN=C5N)[C@H](OP(=O)([O-])[O-])[C@@H]3O)[C@@H](O)[C@H]2O)=C1

The same reaction in each source database:
- BiGG: H+ + Nicotinamide adenine dinucleotide phosphate - reduced + 6,7-dihydro-5-oxo-leukotriene B4 = Nicotinamide adenine dinucleotide phosphate + 6,7-dihydro-leukotriene B4
- VMH: h + Nicotinamide adenine dinucleotide phosphate - reduced + 6,7-dihydro-5-oxo-leukotriene B4 => Nicotinamide adenine dinucleotide phosphate + 6,7-dihydro-leukotriene B4
- VMH: Nicotinamide adenine dinucleotide phosphate + 6,7-dihydro-leukotriene B4 => h + Nicotinamide adenine dinucleotide phosphate - reduced + 6,7-dihydro-5-oxo-leukotriene B4

Names: RE3310

Source identifiers: BiGG RE3310C, BiGG RE3310R, VMH HMR_1154, VMH HMR_1156, VMH RE3310C, VMH RE3310R
MetaNetX MNXR103871
